Organism: Homo sapiens

Regulation collected from pathway and interaction resources:
1. Signalling regulators without a cited paper, each acts on [this gene product]: MIA [Fantom5, STRING, iTALK]
2. Binding partners, no direction known: CDH6 [HPRD, SPIKE; PMID 10861224, 16189514]

Intercellular roles and location: adhesion, cell adhesion, cell surface, plasma membrane, plasma membrane transmembrane, receptor, transmembrane, transmembrane predicted

Target: CDH19
Identifier: Q9H159
Protein name: Cadherin-19